Glycerophospholipid metabolism in Shewanella baltica (strain OS195)

Class: Membrane lipid metabolism

Member: Glycerol-3-phosphate dehydrogenase [NAD(P)+], gene gpsA (Sbal195_0050), UniProt A9KUC1, EC 1.1.1.94
  dihydroxyacetone phosphate + NADH + H(+) => sn-glycerol 3-phosphate + NAD(+) [RHEA:11092]
  dihydroxyacetone phosphate + NADPH + H(+) => sn-glycerol 3-phosphate + NADP(+) [RHEA:11096]
  Location: Cytoplasm
  Evidence for the pathway: by sequence model
